Sh3bp2 (MGI:MGI:1346349)
GO-CAM causal activity model. Organism: Mus musculus.

Annotated activities:
- Sh3bp2 has SH3 domain binding; input Src [physical interaction: PMID 8438166]
- Sh3bp2 has SH3 domain binding; input Abl1 [physical interaction: PMID 8438166]
- Sh3bp2 has SH3 domain binding; input Nck1 [physical interaction: PMID 8438166]
- Sh3bp2 has SH3 domain binding; input Grb2 [physical interaction: PMID 8438166]